Cycs (MGI:MGI:88578)
Organism: Mus musculus
Type: Gene Ontology causal activity model

Annotated activities:
- Cycs has heme binding [direct assay: PMID 16757556]
- Cycs acts causally upstream of or within obsolete positive regulation of cysteine-type endopeptidase activity (occurs in fibroblast) [mutant phenotype: PMID 15907471]
- Cycs acts causally upstream of or within regulation of protein binding (input Apaf1) [mutant phenotype: PMID 10830166]
- Cycs acts causally upstream of or within hydrogen peroxide metabolic process [direct assay: PMID 16757556]
- Cycs acts causally upstream of or within obsolete positive regulation of cysteine-type endopeptidase activity [mutant phenotype: PMID 10830166]
- Cycs acts causally upstream of or within apoptotic process [direct assay: PMID 16757556]
Other statements:
- Cycs (located in cytosol (part of fibroblast)) [direct assay: PMID 15271982]
- Cycs (located in cytosol) [sequence orthology: PMID 17571083]
- Cycs (located in mitochondrion (part of brain)) [high throughput direct assay: PMID 14651853]
- Cycs (located in mitochondrion (part of fibroblast)) [direct assay: PMID 16469926]
- Cycs (located in mitochondrion (part of heart)) [high throughput direct assay: PMID 14651853]
- Cycs (located in mitochondrion (part of liver)) [high throughput direct assay: PMID 14651853]
- Cycs (located in mitochondrion (part of metanephros)) [high throughput direct assay: PMID 14651853]
- Cycs (located in mitochondrion) [direct assay: PMID 14623868]